Caption: (a) Synthesis pathway to obtain GnNa and GnPEG and (b) structures of GnNa and GnPEG
Paper: Designing
Water-Soluble Macromolecules for Biomedical
Use: PEG Chains versus Amino AcidsA Case Study in MRI Contrast
Agents. Yufei Wu, et al. ACS Polym Au. 2026 Feb 17;6(3). PMC13261739, F2
Pathway figure: Designing Water-Soluble Macromolecules for Biomedical Use: PEG Chains versus Amino AcidsA Case Study in MRI Contrast Agents
